MNXR167425: aromatase

Reaction: 3 reduced [NADPH--hemoprotein reductase] (MNXM1090405) + testosterone (MNXM1363892) + 3 O2 (MNXM735438) = 3 oxidized [NADPH--hemoprotein reductase] (MNXM1090406) + formate (MNXM39) + 17beta-estradiol (MNXM733896) + 4 H2O (WATER)
Not balanced or not checked.
EC numbers: 1.14.14.14 (aromatase)

The same reaction in each source database:
- Rhea 38191: testosterone + 3 reduced [NADPH--hemoprotein reductase] + 3 O2 = 17beta-estradiol + formate + 3 oxidized [NADPH--hemoprotein reductase] + 4 H2O + 4 H(+)
